MNXR121519: nitrilase

Reaction: phenylpropanonitrile (MNXM101882) + 2 H2O (WATER) = 3-phenylpropanoate (MNXM1403) + NH4(+) (MNXM729302)
Mass and charge balanced.
Compounds:
- phenylpropanonitrile (MNXM101882; chebi:85426), C9H9N, charge 0, SMILES N#CCCC1=CC=CC=C1
- H2O (WATER; mnx:WATER), H2O, charge 0, SMILES [H]O[H]
- 3-phenylpropanoate (MNXM1403; chebi:51057), C9H9O2, charge -1, SMILES O=C([O-])CCC1=CC=CC=C1
- NH4(+) (MNXM729302; chebi:28938), H4N, charge 1, SMILES [H][N+]([H])([H])[H]
EC numbers: 3.5.5.1 (nitrilase)

The same reaction in each source database:
- MetaCyc RXN-18229: 3-phenylpropionitrile + 2 H2O => 3-phenylpropanoate + ammonium
- Rhea 45784: phenylpropanonitrile + 2 H2O = 3-phenylpropanoate + NH4(+)
- ModelSEED rxn48084: 2 H2O + 2-phenylethyl cyanide = NH3 + Phenylpropanoate
